Pathway figure: Extracellular matrix (ECM) in structural and functional synaptic plasticity
Paper: Shaping Synapses by the Neural Extracellular Matrix. Maura Ferrer-Ferrer, et al. Front Neuroanat. 2018;12:40. PMC5962695, F1
Candidate Homo sapiens genes, from OCR of the figure and alias matching: SPARC, PC, MMP3, MMP2, DAB1, GLUD2, VLDLR
Candidate Mus musculus genes, from OCR of the figure and alias matching: Sparc, ap, nt, pc, Mmp3, Mmp2, Dab1, Ltp, Vldlr

Caption: Extracellular matrix (ECM) in structural and functional synaptic plasticity. (A) (1) Cerebellin 1 (Cbln1) released from presynaptic neurons binds to its presynaptic α- and β-neurexins (α/βNrxn) receptors and directly recruits postsynaptic GluD2 located on postsynaptic neurons. The tripartite complex induces and maintains excitatory synapses. (2) Neuronal pentraxin 1 and 2 (NP1/2) and neuronal pentraxin receptor (NPR) co-aggregate with GluA4 subunit-containing AMPARs in neurons. Cleavage of NPR by TACE triggers AMPAR endocytosis during LTD. NP1/2 are secreted mainly from the presynaptic side, but where they bind to NPR remains unclear. (3) Integrins are involved in homeostatic synaptic scaling. Pharmacological blockade of action potentials leads to a “scaling up” of the AMPARs present at the synapse. This requires an increase of β3 integrins at the surface, which results in inhibition of the small GTPase Rap1, which normally stimulates the endocytic removal of GluA2-containing AMPARs from the cell surface. As a net outcome, synaptic expression of AMPARs is increased, resulting in larger excitatory postsynaptic currents. This mechanism is most likely negatively regulated by SPARC. (4) Hevin secreted from astrocytes induces synaptogenesis by bridging direct interaction-incompatible Neurexin-1α (Nrx1α) and Neuroligin-1B (NL1B) across the synaptic cleft. SPARC strongly inhibits Hevin-induced excitatory synaptogenesis in vitro. (B) (5) The neuronal serine protease neurotrypsin (NT) is stored in presynaptic terminals and secreted in an inactive form in response to presynaptic action potential (AP) firing. NT contains a pro-domain that inhibits its proteolytic activity. Its activation requires a zymogen activation presumably by a proprotein convertase (PC). Activated neurotrypsin cleaves agrin and yields a C-terminal 22-kDa fragment (Ag22), which inhibits the α3 subunit of the Na+/K+ ATPase (α3NKA) and induces dendritic filopodia formation. (6) Reelin signals through its receptors, very-low-density lipoprotein receptor (VLDLR) and apolipoprotein E receptor type 2 (APOER2), which interact with adaptor protein disabled 1 (Dab1). Activation of reelin signaling pathway results in cytoplasmic adaptor protein disabled 1 (Dab1) phosphorylation via the Src family of tyrosine kinases (SFK), activation of SFKs and tyrosine phosphorylation of NMDARs that increases receptor activity. This mechanism induces LTP and spinogenesis and it is negatively regulated by ADAMTS dependent reelin cleavage. (7) Hyaluronic acid and tenascin-C support the activity of neuronal L-type voltage-gated Ca2+ channels (LVGCCs). Ca2+ influx through NMDARs and LGCCs induces diverse forms of LTP.
